Curated chemical-gene interactions, Comparative Toxicogenomics Database (part 30 of 31)
Organism: Homo sapiens

- [INS protein co-treated with Dexamethasone co-treated with 1-Methyl-3-isobutylxanthine co-treated with the compound] results in decreased expression of SMYD3 mRNA (PMID 28628672)
- [INS protein co-treated with Dexamethasone co-treated with 1-Methyl-3-isobutylxanthine co-treated with the compound] results in decreased expression of SSTR1 mRNA (PMID 28628672)
- [INS protein co-treated with Dexamethasone co-treated with 1-Methyl-3-isobutylxanthine co-treated with the compound] results in decreased expression of STING1 mRNA (PMID 28628672)
- [INS protein co-treated with Dexamethasone co-treated with 1-Methyl-3-isobutylxanthine co-treated with the compound] results in decreased expression of SULF1 mRNA (PMID 28628672)
- [INS protein co-treated with Dexamethasone co-treated with 1-Methyl-3-isobutylxanthine co-treated with the compound] results in decreased expression of SYNJ2 mRNA (PMID 28628672)
- [INS protein co-treated with Dexamethasone co-treated with 1-Methyl-3-isobutylxanthine co-treated with the compound] results in decreased expression of TCF7 mRNA (PMID 28628672)
- [INS protein co-treated with Dexamethasone co-treated with 1-Methyl-3-isobutylxanthine co-treated with the compound] results in decreased expression of TEK mRNA (PMID 28628672)
- [INS protein co-treated with Dexamethasone co-treated with 1-Methyl-3-isobutylxanthine co-treated with the compound] results in decreased expression of TMEM200A mRNA (PMID 28628672)
- [INS protein co-treated with Dexamethasone co-treated with 1-Methyl-3-isobutylxanthine co-treated with the compound] results in decreased expression of TNXB mRNA (PMID 28628672)
- [INS protein co-treated with Dexamethasone co-treated with 1-Methyl-3-isobutylxanthine co-treated with the compound] results in decreased expression of TOR4A mRNA (PMID 28628672)
- [INS protein co-treated with Dexamethasone co-treated with 1-Methyl-3-isobutylxanthine co-treated with the compound] results in decreased expression of TPM1 mRNA (PMID 28628672)
- [INS protein co-treated with Dexamethasone co-treated with 1-Methyl-3-isobutylxanthine co-treated with the compound] results in decreased expression of TRPC4 mRNA (PMID 28628672)
- [INS protein co-treated with Dexamethasone co-treated with 1-Methyl-3-isobutylxanthine co-treated with the compound] results in increased expression of ISM1 mRNA (PMID 28628672)
- [INS protein co-treated with Dexamethasone co-treated with 1-Methyl-3-isobutylxanthine co-treated with the compound] results in increased expression of ITGA7 mRNA (PMID 28628672)
- [INS protein co-treated with Dexamethasone co-treated with 1-Methyl-3-isobutylxanthine co-treated with the compound] results in increased expression of ITIH1 mRNA (PMID 28628672)
- [INS protein co-treated with Dexamethasone co-treated with 1-Methyl-3-isobutylxanthine co-treated with the compound] results in increased expression of KCNB1 mRNA (PMID 28628672)
- [INS protein co-treated with Dexamethasone co-treated with 1-Methyl-3-isobutylxanthine co-treated with the compound] results in increased expression of KLB mRNA (PMID 28628672)
- [INS protein co-treated with Dexamethasone co-treated with 1-Methyl-3-isobutylxanthine co-treated with the compound] results in increased expression of LBP mRNA (PMID 28628672)
- [INS protein co-treated with Dexamethasone co-treated with 1-Methyl-3-isobutylxanthine co-treated with the compound] results in increased expression of LEP mRNA (PMID 28628672)
- [INS protein co-treated with Dexamethasone co-treated with 1-Methyl-3-isobutylxanthine co-treated with the compound] results in increased expression of LGALS12 mRNA (PMID 28628672)
- [INS protein co-treated with Dexamethasone co-treated with 1-Methyl-3-isobutylxanthine co-treated with the compound] results in increased expression of LINC01140 mRNA (PMID 28628672)
- [INS protein co-treated with Dexamethasone co-treated with 1-Methyl-3-isobutylxanthine co-treated with the compound] results in increased expression of LMO3 mRNA (PMID 28628672)
- [INS protein co-treated with Dexamethasone co-treated with 1-Methyl-3-isobutylxanthine co-treated with the compound] results in increased expression of LPL mRNA (PMID 28628672)
- [INS protein co-treated with Dexamethasone co-treated with 1-Methyl-3-isobutylxanthine co-treated with the compound] results in increased expression of MCAM mRNA (PMID 28628672)
- [INS protein co-treated with Dexamethasone co-treated with 1-Methyl-3-isobutylxanthine co-treated with the compound] results in increased expression of MGP mRNA (PMID 28628672)
- [INS protein co-treated with Dexamethasone co-treated with 1-Methyl-3-isobutylxanthine co-treated with the compound] results in increased expression of MLXIPL mRNA (PMID 28628672)
- [INS protein co-treated with Dexamethasone co-treated with 1-Methyl-3-isobutylxanthine co-treated with the compound] results in increased expression of MMD mRNA (PMID 28628672)
- [INS protein co-treated with Dexamethasone co-treated with 1-Methyl-3-isobutylxanthine co-treated with the compound] results in increased expression of MOGAT1 mRNA (PMID 28628672)
- [INS protein co-treated with Dexamethasone co-treated with 1-Methyl-3-isobutylxanthine co-treated with the compound] results in increased expression of MRAP mRNA (PMID 28628672)
- [INS protein co-treated with Dexamethasone co-treated with 1-Methyl-3-isobutylxanthine co-treated with the compound] results in increased expression of NEURL1B mRNA (PMID 28628672)
- [INS protein co-treated with Dexamethasone co-treated with 1-Methyl-3-isobutylxanthine co-treated with the compound] results in increased expression of NKD2 mRNA (PMID 28628672)
- [INS protein co-treated with Dexamethasone co-treated with 1-Methyl-3-isobutylxanthine co-treated with the compound] results in increased expression of NRCAM mRNA (PMID 28628672)
- [INS protein co-treated with Dexamethasone co-treated with 1-Methyl-3-isobutylxanthine co-treated with the compound] results in increased expression of OSR2 mRNA (PMID 28628672)
- [INS protein co-treated with Dexamethasone co-treated with 1-Methyl-3-isobutylxanthine co-treated with the compound] results in increased expression of PALMD mRNA (PMID 28628672)
- [INS protein co-treated with Dexamethasone co-treated with 1-Methyl-3-isobutylxanthine co-treated with the compound] results in increased expression of PCK1 mRNA (PMID 28628672)
- [INS protein co-treated with Dexamethasone co-treated with 1-Methyl-3-isobutylxanthine co-treated with the compound] results in increased expression of PDE8B mRNA (PMID 28628672)
- [INS protein co-treated with Dexamethasone co-treated with 1-Methyl-3-isobutylxanthine co-treated with the compound] results in increased expression of PDGFD mRNA (PMID 28628672)
- [INS protein co-treated with Dexamethasone co-treated with 1-Methyl-3-isobutylxanthine co-treated with the compound] results in increased expression of PDGFRL mRNA (PMID 28628672)
- [INS protein co-treated with Dexamethasone co-treated with 1-Methyl-3-isobutylxanthine co-treated with the compound] results in increased expression of PDK4 mRNA (PMID 28628672)
- [INS protein co-treated with Dexamethasone co-treated with 1-Methyl-3-isobutylxanthine co-treated with the compound] results in increased expression of PER1 mRNA (PMID 28628672)
- [INS protein co-treated with Dexamethasone co-treated with 1-Methyl-3-isobutylxanthine co-treated with the compound] results in increased expression of PIK3C2B mRNA (PMID 28628672)
- [INS protein co-treated with Dexamethasone co-treated with 1-Methyl-3-isobutylxanthine co-treated with the compound] results in increased expression of PIK3R1 mRNA (PMID 28628672)
- [INS protein co-treated with Dexamethasone co-treated with 1-Methyl-3-isobutylxanthine co-treated with the compound] results in increased expression of PKD2L1 mRNA (PMID 28628672)
- [INS protein co-treated with Dexamethasone co-treated with 1-Methyl-3-isobutylxanthine co-treated with the compound] results in increased expression of PKDCC mRNA (PMID 28628672)
- [INS protein co-treated with Dexamethasone co-treated with 1-Methyl-3-isobutylxanthine co-treated with the compound] results in increased expression of PLA2G2A mRNA (PMID 28628672)
- [INS protein co-treated with Dexamethasone co-treated with 1-Methyl-3-isobutylxanthine co-treated with the compound] results in increased expression of PLAAT3 mRNA (PMID 28628672)
- [INS protein co-treated with Dexamethasone co-treated with 1-Methyl-3-isobutylxanthine co-treated with the compound] results in increased expression of PLIN1 mRNA (PMID 28628672)
- [INS protein co-treated with Dexamethasone co-treated with 1-Methyl-3-isobutylxanthine co-treated with the compound] results in increased expression of PLIN5 mRNA (PMID 28628672)
- [INS protein co-treated with Dexamethasone co-treated with 1-Methyl-3-isobutylxanthine co-treated with the compound] results in increased expression of PLTP mRNA (PMID 28628672)
- [INS protein co-treated with Dexamethasone co-treated with 1-Methyl-3-isobutylxanthine co-treated with the compound] results in increased expression of PLXNA4 mRNA (PMID 28628672)
- [INS protein co-treated with Dexamethasone co-treated with 1-Methyl-3-isobutylxanthine co-treated with the compound] results in increased expression of PNPLA2 mRNA (PMID 28628672)
- [INS protein co-treated with Dexamethasone co-treated with 1-Methyl-3-isobutylxanthine co-treated with the compound] results in increased expression of PNPLA3 mRNA (PMID 28628672)
- [INS protein co-treated with Dexamethasone co-treated with 1-Methyl-3-isobutylxanthine co-treated with the compound] results in increased expression of PPARG mRNA (PMID 28628672)
- [INS protein co-treated with Dexamethasone co-treated with 1-Methyl-3-isobutylxanthine co-treated with the compound] results in increased expression of PPP1R1A mRNA (PMID 28628672)
- [INS protein co-treated with Dexamethasone co-treated with 1-Methyl-3-isobutylxanthine co-treated with the compound] results in increased expression of PRKAR2B mRNA (PMID 28628672)
- [INS protein co-treated with Dexamethasone co-treated with 1-Methyl-3-isobutylxanthine co-treated with the compound] results in increased expression of PRXL2A mRNA (PMID 28628672)
- [INS protein co-treated with Dexamethasone co-treated with 1-Methyl-3-isobutylxanthine co-treated with the compound] results in increased expression of RASD1 mRNA (PMID 28628672)
- [INS protein co-treated with Dexamethasone co-treated with 1-Methyl-3-isobutylxanthine co-treated with the compound] results in increased expression of RASSF4 mRNA (PMID 28628672)
- [INS protein co-treated with Dexamethasone co-treated with 1-Methyl-3-isobutylxanthine co-treated with the compound] results in increased expression of RBP4 mRNA (PMID 28628672)
- [INS protein co-treated with Dexamethasone co-treated with 1-Methyl-3-isobutylxanthine co-treated with the compound] results in increased expression of RDH5 mRNA (PMID 28628672)
- [INS protein co-treated with Dexamethasone co-treated with 1-Methyl-3-isobutylxanthine co-treated with the compound] results in increased expression of RERG mRNA (PMID 28628672)
- [INS protein co-treated with Dexamethasone co-treated with 1-Methyl-3-isobutylxanthine co-treated with the compound] results in increased expression of RETREG1 mRNA (PMID 28628672)
- [INS protein co-treated with Dexamethasone co-treated with 1-Methyl-3-isobutylxanthine co-treated with the compound] results in increased expression of RGCC mRNA (PMID 28628672)
- [INS protein co-treated with Dexamethasone co-treated with 1-Methyl-3-isobutylxanthine co-treated with the compound] results in increased expression of RNF150 mRNA (PMID 28628672)
- [INS protein co-treated with Dexamethasone co-treated with 1-Methyl-3-isobutylxanthine co-treated with the compound] results in increased expression of RTN4RL1 mRNA (PMID 28628672)
- [INS protein co-treated with Dexamethasone co-treated with 1-Methyl-3-isobutylxanthine co-treated with the compound] results in increased expression of SAA1 mRNA (PMID 28628672)
- [INS protein co-treated with Dexamethasone co-treated with 1-Methyl-3-isobutylxanthine co-treated with the compound] results in increased expression of SAT1 mRNA (PMID 28628672)
- [INS protein co-treated with Dexamethasone co-treated with 1-Methyl-3-isobutylxanthine co-treated with the compound] results in increased expression of SCARA5 mRNA (PMID 28628672)
- [INS protein co-treated with Dexamethasone co-treated with 1-Methyl-3-isobutylxanthine co-treated with the compound] results in increased expression of SELENBP1 mRNA (PMID 28628672)
- [INS protein co-treated with Dexamethasone co-treated with 1-Methyl-3-isobutylxanthine co-treated with the compound] results in increased expression of SELENOP mRNA (PMID 28628672)
- [INS protein co-treated with Dexamethasone co-treated with 1-Methyl-3-isobutylxanthine co-treated with the compound] results in increased expression of SEMA3G mRNA (PMID 28628672)
- [INS protein co-treated with Dexamethasone co-treated with 1-Methyl-3-isobutylxanthine co-treated with the compound] results in increased expression of SERPINF1 mRNA (PMID 28628672)
- [INS protein co-treated with Dexamethasone co-treated with 1-Methyl-3-isobutylxanthine co-treated with the compound] results in increased expression of SHMT1 mRNA (PMID 28628672)
- [INS protein co-treated with Dexamethasone co-treated with 1-Methyl-3-isobutylxanthine co-treated with the compound] results in increased expression of SLC25A18 mRNA (PMID 28628672)
- [INS protein co-treated with Dexamethasone co-treated with 1-Methyl-3-isobutylxanthine co-treated with the compound] results in increased expression of SLC40A1 mRNA (PMID 28628672)
- [INS protein co-treated with Dexamethasone co-treated with 1-Methyl-3-isobutylxanthine co-treated with the compound] results in increased expression of SLC44A1 mRNA (PMID 28628672)
- [INS protein co-treated with Dexamethasone co-treated with 1-Methyl-3-isobutylxanthine co-treated with the compound] results in increased expression of SMIM3 mRNA (PMID 28628672)
- [INS protein co-treated with Dexamethasone co-treated with 1-Methyl-3-isobutylxanthine co-treated with the compound] results in increased expression of SMOC2 mRNA (PMID 28628672)
- [INS protein co-treated with Dexamethasone co-treated with 1-Methyl-3-isobutylxanthine co-treated with the compound] results in increased expression of SORBS1 mRNA (PMID 28628672)
- [INS protein co-treated with Dexamethasone co-treated with 1-Methyl-3-isobutylxanthine co-treated with the compound] results in increased expression of SORT1 mRNA (PMID 28628672)
- [INS protein co-treated with Dexamethasone co-treated with 1-Methyl-3-isobutylxanthine co-treated with the compound] results in increased expression of SPARCL1 mRNA (PMID 28628672)
- [INS protein co-treated with Dexamethasone co-treated with 1-Methyl-3-isobutylxanthine co-treated with the compound] results in increased expression of SPON1 mRNA (PMID 28628672)
- [INS protein co-treated with Dexamethasone co-treated with 1-Methyl-3-isobutylxanthine co-treated with the compound] results in increased expression of SPRY1 mRNA (PMID 28628672)
- [INS protein co-treated with Dexamethasone co-treated with 1-Methyl-3-isobutylxanthine co-treated with the compound] results in increased expression of SRPX2 mRNA (PMID 28628672)
- [INS protein co-treated with Dexamethasone co-treated with 1-Methyl-3-isobutylxanthine co-treated with the compound] results in increased expression of SRPX mRNA (PMID 28628672)
- [INS protein co-treated with Dexamethasone co-treated with 1-Methyl-3-isobutylxanthine co-treated with the compound] results in increased expression of STAR mRNA (PMID 28628672)
- [INS protein co-treated with Dexamethasone co-treated with 1-Methyl-3-isobutylxanthine co-treated with the compound] results in increased expression of TF mRNA (PMID 28628672)
- [INS protein co-treated with Dexamethasone co-treated with 1-Methyl-3-isobutylxanthine co-treated with the compound] results in increased expression of THRSP mRNA (PMID 28628672)
- [INS protein co-treated with Dexamethasone co-treated with 1-Methyl-3-isobutylxanthine co-treated with the compound] results in increased expression of TIMP4 mRNA (PMID 28628672)
- [INS protein co-treated with Dexamethasone co-treated with 1-Methyl-3-isobutylxanthine co-treated with the compound] results in increased expression of TLE2 mRNA (PMID 28628672)
- [INS protein co-treated with Dexamethasone co-treated with 1-Methyl-3-isobutylxanthine co-treated with the compound] results in increased expression of TM7SF2 mRNA (PMID 28628672)
- [INS protein co-treated with Dexamethasone co-treated with 1-Methyl-3-isobutylxanthine co-treated with the compound] results in increased expression of TMEM158 mRNA (PMID 28628672)
- [INS protein co-treated with Dexamethasone co-treated with 1-Methyl-3-isobutylxanthine co-treated with the compound] results in increased expression of TMEM170B mRNA (PMID 28628672)
- [INS protein co-treated with Dexamethasone co-treated with 1-Methyl-3-isobutylxanthine co-treated with the compound] results in increased expression of TMT1A mRNA (PMID 28628672)
- [INS protein co-treated with Dexamethasone co-treated with 1-Methyl-3-isobutylxanthine co-treated with the compound] results in increased expression of TRARG1 mRNA (PMID 28628672)
- [INS protein co-treated with Dexamethasone co-treated with 1-Methyl-3-isobutylxanthine co-treated with the compound] results in increased expression of TRIL mRNA (PMID 28628672)
- [INS protein co-treated with Dexamethasone co-treated with 1-Methyl-3-isobutylxanthine co-treated with the compound] results in increased expression of UCP2 mRNA (PMID 28628672)
- [INS protein co-treated with Dexamethasone co-treated with 1-Methyl-3-isobutylxanthine co-treated with the compound] results in increased expression of VEGFD mRNA (PMID 28628672)
- [INS protein co-treated with Dexamethasone co-treated with 1-Methyl-3-isobutylxanthine co-treated with the compound] results in increased expression of VIT mRNA (PMID 28628672)
- [INS protein co-treated with Dexamethasone co-treated with 1-Methyl-3-isobutylxanthine co-treated with the compound] results in increased expression of ZBED3 mRNA (PMID 28628672)
- [INS protein co-treated with Dexamethasone co-treated with 1-Methyl-3-isobutylxanthine co-treated with the compound] results in increased expression of ZBTB16 mRNA (PMID 28628672)
- [Rosiglitazone co-treated with 1-Methyl-3-isobutylxanthine co-treated with Dexamethasone co-treated with the compound co-treated with INS protein] results in increased expression of LEP mRNA (PMID 23086663)
- [Rosiglitazone co-treated with 1-Methyl-3-isobutylxanthine co-treated with Dexamethasone co-treated with the compound co-treated with INS protein] results in increased expression of LPL mRNA (PMID 23086663)
- T 0070907 inhibits the reaction [[Rosiglitazone co-treated with 1-Methyl-3-isobutylxanthine co-treated with Dexamethasone co-treated with the compound co-treated with INS protein] results in increased expression of LEP mRNA] (PMID 23086663)
- T 0070907 inhibits the reaction [[Rosiglitazone co-treated with 1-Methyl-3-isobutylxanthine co-treated with Dexamethasone co-treated with the compound co-treated with INS protein] results in increased expression of LPL mRNA] (PMID 23086663)
- T 0070907 inhibits the reaction [[triflumizol co-treated with 1-Methyl-3-isobutylxanthine co-treated with Dexamethasone co-treated with the compound co-treated with INS protein] results in increased expression of LEP mRNA] (PMID 23086663)
- T 0070907 inhibits the reaction [[triflumizol co-treated with 1-Methyl-3-isobutylxanthine co-treated with Dexamethasone co-treated with the compound co-treated with INS protein] results in increased expression of LPL mRNA] (PMID 23086663)
- [triflumizol co-treated with 1-Methyl-3-isobutylxanthine co-treated with Dexamethasone co-treated with the compound co-treated with INS protein] results in increased expression of LEP mRNA (PMID 23086663)
- [triflumizol co-treated with 1-Methyl-3-isobutylxanthine co-treated with Dexamethasone co-treated with the compound co-treated with INS protein] results in increased expression of LPL mRNA (PMID 23086663)
- 4-(4-fluorophenyl)-2-(4-hydroxyphenyl)-5-(4-pyridyl)imidazole inhibits the reaction [the compound results in increased expression of ITGAM protein] (PMID 11980903)
- Acetylcysteine inhibits the reaction [the compound inhibits the reaction [KEAP1 protein binds to NFE2L2 protein]] (PMID 11909699)
- the compound inhibits the reaction [KEAP1 protein binds to NFE2L2 protein] (PMID 11909699)
- Fluvastatin promotes the reaction [the compound promotes the reaction [Cholesterol, LDL binds to LDLR protein]] (PMID 10395027)
- the compound promotes the reaction [Cholesterol, LDL binds to LDLR protein] (PMID 10395027)
- the compound promotes the reaction [[Cholesterol, LDL binds to LDLR protein] which results in increased degradation of Cholesterol, LDL] (PMID 10395027)
- cordycepin inhibits the reaction [[Dexamethasone co-treated with Insulin co-treated with the compound co-treated with 1-Methyl-3-isobutylxanthine] results in increased expression of LPL mRNA] (PMID 34575692)
- [Dexamethasone co-treated with Insulin co-treated with the compound co-treated with 1-Methyl-3-isobutylxanthine] results in increased expression of LPL mRNA (PMID 34575692)
- the compound inhibits the reaction [LTA protein results in increased expression of XIAP protein] (PMID 17873517)
- the compound inhibits the reaction [LTA protein results in increased phosphorylation of NFKBIA protein] (PMID 17873517)
- the compound inhibits the reaction [LTA protein results in increased phosphorylation of RELA protein] (PMID 17873517)
- the compound promotes the reaction [LTA protein results in increased cleavage of PARP1 protein] (PMID 17873517)
- 2-(4-morpholinyl)-8-phenyl-4H-1-benzopyran-4-one inhibits the reaction [the compound results in increased phosphorylation of MAPK1 protein] (PMID 17341418)
- 6-hydroxy-2,5,7,8-tetramethylchroman-2-carboxylic acid inhibits the reaction [the compound results in increased phosphorylation of MAPK1 protein] (PMID 17341418)
- Arsenic Trioxide inhibits the reaction [the compound results in decreased phosphorylation of MAPK1 protein] (PMID 24312908)
- the compound inhibits the reaction [Arsenic Trioxide results in decreased phosphorylation of MAPK1 protein] (PMID 24312908)
- 2-(4-morpholinyl)-8-phenyl-4H-1-benzopyran-4-one inhibits the reaction [the compound results in increased phosphorylation of MAPK3 protein] (PMID 17341418)
- 6-hydroxy-2,5,7,8-tetramethylchroman-2-carboxylic acid inhibits the reaction [the compound results in increased phosphorylation of MAPK3 protein] (PMID 17341418)
- Arsenic Trioxide inhibits the reaction [the compound results in decreased phosphorylation of MAPK3 protein] (PMID 24312908)
- the compound inhibits the reaction [Arsenic Trioxide results in decreased phosphorylation of MAPK3 protein] (PMID 24312908)
- the compound results in decreased expression of and results in decreased activity of MMP2 protein (PMID 11719597)
- the compound results in decreased expression of and results in decreased activity of MMP9 protein (PMID 11719597)
- [Hydrogen Peroxide results in increased activity of MPO protein] which results in increased oxidation of and results in increased susceptibility to the compound metabolite (PMID 28754375)
- the compound inhibits the reaction [MPO protein results in increased oxidation of dibromoacetonitrile] (PMID 25614581)
- the compound inhibits the reaction [[MPO protein results in increased oxidation of dibromoacetonitrile] which results in increased chemical synthesis of Cyanides] (PMID 25614581)
- Acetylcysteine inhibits the reaction [the compound results in increased localization of NFE2L2 protein] (PMID 11909699)
- the compound inhibits the reaction [TNF protein results in increased activity of NFKB1 protein] (PMID 15489888)
- the compound inhibits the reaction [TNF protein results in increased activity of [NFKB1 protein binds to RELA protein]] (PMID 15489888)
- the compound results in increased expression of and results in increased activity of NR4A1 protein (PMID 10919358)
- Tretinoin inhibits the reaction [the compound results in increased expression of NR4A1 mRNA] (PMID 10919358)
- the compound results in increased expression of and results in increased activity of NT5E protein (PMID 17568578)
- Quercetin inhibits the reaction [the compound results in decreased expression of OCLN mRNA] (PMID 23668856)
- the compound inhibits the reaction [PABPN1 protein mutant form binds to PABPN1 protein mutant form] (PMID 16239242)
- (4-(((2-(3-fluoro-4-(trifluoromethyl)phenyl)-4-methyl-1,3-thiazol-5-yl)methyl)sulfanyl)-2-methylphenoxy)acetic acid promotes the reaction [the compound results in increased cleavage of PARP1 protein] (PMID 21400612)
- GW 501516 promotes the reaction [the compound results in increased cleavage of PARP1 protein] (PMID 21400612)
- the compound inhibits the reaction [Tetradecanoylphorbol Acetate results in increased activity of PARP1 protein] (PMID 2126186)
- the compound promotes the reaction [Deferoxamine results in increased cleavage of PARP1 protein] (PMID 21882223)
- [the compound co-treated with juglone] results in decreased expression of PCNA protein (PMID 31916655)
- the compound binds to and results in increased activity of PPARA protein (PMID 9013583)
- PPARD protein affects the reaction [the compound results in decreased expression of YWHAE protein] (PMID 17409426)
- pyrazolanthrone inhibits the reaction [the compound results in increased expression of PPARD protein] (PMID 17341418)
- SB 203580 inhibits the reaction [the compound results in increased expression of PPARD protein] (PMID 17341418)
- bisphenol A diglycidyl ether inhibits the reaction [the compound results in increased activity of PPARG protein] (PMID 12485869)
- cordycepin inhibits the reaction [[Dexamethasone co-treated with Insulin co-treated with the compound co-treated with 1-Methyl-3-isobutylxanthine] results in increased expression of PPARG mRNA] (PMID 34575692)
- [Dexamethasone co-treated with Insulin co-treated with the compound co-treated with 1-Methyl-3-isobutylxanthine] results in increased expression of PPARG mRNA (PMID 34575692)
- the compound binds to and results in increased activity of PPARG protein (PMID 9013583)
- [the compound co-treated with juglone] results in increased expression of PPARG mRNA (PMID 31916655)
- [the compound co-treated with juglone] results in increased expression of PPARG protein (PMID 31916655)
- [the compound co-treated with MK-886] affects the localization of PPARG protein (PMID 15899809)
- the compound inhibits the reaction [Rosiglitazone binds to PPARG protein] (PMID 9013583)
- the compound promotes the reaction [MK-886 results in increased activity of PPARG protein] (PMID 15899809)
- PRKCB protein alternative form results in decreased susceptibility to the compound (PMID 10702201)
- the compound binds to and results in increased activity of PTGDR2 protein (PMID 16256979)
- ramatroban inhibits the reaction [the compound binds to and results in increased activity of PTGDR2 protein] (PMID 16256979)
- the compound binds to and results in decreased activity of PTGS1 protein (PMID 9146894)
- the compound inhibits the reaction [PTGS1 protein results in increased chemical synthesis of Dinoprostone] (PMID 16354411)
- the compound binds to and results in decreased activity of PTGS2 protein (PMID 9146894)
- [the compound co-treated with juglone] results in decreased expression of PTGS2 mRNA (PMID 31916655)
- [the compound co-treated with juglone] results in decreased expression of PTGS2 protein (PMID 31916655)
- the compound inhibits the reaction [TNF protein results in increased expression of PTGS2 protein] (PMID 15489888)
- the compound promotes the reaction [cobaltous chloride results in increased expression of PTGS2 protein] (PMID 21882223)
- the compound promotes the reaction [Deferoxamine results in increased expression of PTGS2 protein] (PMID 21882223)
- the compound inhibits the reaction [TNF protein results in increased activity of RELA protein] (PMID 15489888)
- [the compound co-treated with Amlodipine] results in decreased expression of REN protein (PMID 11078175)
- [the compound co-treated with Enalapril] results in decreased expression of REN protein (PMID 11078175)
- the compound inhibits the reaction [Bumetanide results in increased activity of REN protein] (PMID 6756707)
- the compound inhibits the reaction [Furosemide results in increased expression of REN protein] (PMID 3530574, 4028619)
- the compound results in decreased expression of and results in decreased activity of REN protein (PMID 6756707)
- [Oxprenolol co-treated with the compound] results in decreased activity of REN protein (PMID 7049707)
- [MK-886 co-treated with the compound] results in increased expression of RXRA mRNA (PMID 15899809)
- SERPINA1 protein mutant form results in increased susceptibility to the compound (PMID 17006946)
- the compound inhibits the reaction [Glucose results in increased secretion of SERPINE1 protein] (PMID 16320596)
- the compound inhibits the reaction [Lipopolysaccharides results in increased secretion of SERPINE1 protein] (PMID 16320596)
- the compound inhibits the reaction [SLC16A1 protein results in increased uptake of Butyrates] (PMID 19023563)
- [the compound results in decreased activity of SLC19A1 protein] which results in decreased uptake of Folic Acid (PMID 17034785)
- the compound inhibits the reaction [SLC22A11 protein affects the transport of estrone sulfate] (PMID 10660625)
- the compound inhibits the reaction [SLC22A12 protein results in increased uptake of Uric Acid] (PMID 21272127)
- SLC22A6 protein results in increased uptake of the compound (PMID 12388633)
- the compound inhibits the reaction [SLC22A7 protein results in increased transport of Tetracycline] (PMID 15901346)

Compound: Indomethacin (MeSH D007213)
